7,8-Dihydro-7,8-dihydroxybenzo(a)pyrene 9,10-oxide (part 1 of 3)
Homo sapiens, Comparative Toxicogenomics Database, MeSH D015123

7,8-Dihydro-7,8-dihydroxybenzo(a)pyrene 9,10-oxide results in decreased expression of mRNA:
- AASDHPPT, ABCC1, ABHD17C, ABHD2, ABI1, ABL1, ABTB2, ACAP2, ACBD3, ACOT9, ACSL3, ACTN1, ACTR3, ACTR8, ADAM10, ADARB1, ADCY9, ADGRA3, ADIPOR2, ADNP, ADNP2, AEBP2, AFF1, AFF4, AFTPH, AGAP1, AGFG1, AGO2, AGPAT5, AGPS, AHCTF1, AHNAK, AHR, AHRR, AKAP13, ALCAM, AMD1, AMMECR1, ANAPC10, ANKFY1, ANKH, ANKIB1, ANKMY2, ANKRD11, ANKRD13C, ANKRD17, ANKRD27, ANKRD28, ANKRD50, ANKS1A, ANLN, ANO6, ANP32B, ANTXR1, AP1G1, AP1M1, AP1S1, APBB2, APTX, AQR, ARFGEF1, ARFGEF2, ARFIP1, ARHGAP12, ARHGAP17, ARHGAP18, ARHGAP21, ARHGAP23, ARHGAP28, ARHGAP29, ARHGAP35, ARHGAP42, ARHGAP5, ARHGEF18, ARHGEF28, ARHGEF7, ARID1A, ARID2, ARID4B, ARIH1, ARL8B, ARMC8, ASAP1, ASAP2, ASCC3, ASF1A, ASH1L, ASPM, ASXL1, ASXL2, ATAD2, ATAD2B, ATF1, ATF2, ATG5, ATL2, ATP11A, ATP13A3, ATP2A2, ATP2B1, ATP6V0A2, ATR, ATXN1, ATXN1L, AURKA, AUTS2, AXIN1, AZIN1, B4GALT5, BAG2, BAIAP2, BANP, BARD1, BAZ1A, BAZ1B, BCAR3, BCL2L1, BCL9L, BCOR, BDNF, BDP1, BICD2, BIK, BIRC2, BIRC3, BIRC6, BLM, BLTP3A, BMAL1, BMP2K, BMPR1A, BPTF, BRD1, BRMS1L, BTAF1, BTBD7, BUB1, BUB1B, C21orf91, C2CD2, C5orf34, C6orf136, CAB39, CABLES1, CADM1, CAMSAP1, CAMSAP2, CAND1, CAPN7, CAPRIN1 (PMID 19150397)
- CARD10, CARMIL1, CARNMT1, CARS1, CASC3, CASD1, CAV1, CBFB, CBLB, CCDC12, CCDC6, CCDC88A, CCDC88C, CCDC90B, CCN1, CCNA2, CCNB1, CCND1, CCNF, CD55, CD58, CDC14B, CDC20, CDC42SE2, CDC73, CDCA3, CDCA8, CDH2, CDK12, CDK13, CDK17, CDK6, CDK7, CDK8, CDYL, CEBPB, CELF1, CENPA, CENPF, CEP170, CEP350, CEP57, CEP85L, CERT1, CHAF1A, CHD1, CHD2, CHD6, CHD7, CHD9, CHML, CHMP4B, CHST15, CHST3, CHSY1, CKAP2L, CKAP4, CKAP5, CLASP2, CLINT1, CLIP1, CLIP4, CLMP, CLPX, CNOT1, CNOT2, CNOT6L, CNOT7, COBL, COBLL1, CORO1C, CPEB4, CPNE8, CRAMP1, CREBBP, CRIM1, CRISPLD1, CRK, CRTC3, CRY1, CSE1L, CSF2RA, CSGALNACT1, CSNK1A1, CSNK1D, CSNK1E, CSNK1G1, CSNK1G3, CSPP1, CTBP1, CTBP2, CTDSP2, CTPS1, CTTNBP2NL, CUL1, CUL3, CUL4A, CUL5, CUX1, CXADR, CXXC5, CYRIB, CYTH3, DAB2, DAPK1, DCAF1, DCUN1D1, DCUN1D5, DDIT4, DDX10, DDX17, DDX3X, DENND4C, DENND6A, DEPDC1B, DERL1, DGCR2, DGKD, DHX15, DHX33, DIAPH3, DICER1, DIDO1, DIP2B, DLEU2, DLG1, DMD, DMXL2, DNAJA2, DNAJA3, DNAJC21, DNAJC5, DNAJC6, DOCK4, DOCK5, DPH5, DPP8, DSE, DST, DUSP4, DYNC1LI1, DYNC1LI2, DYRK1A, E2F3, E4F1, EARS2, EBAG9, ECT2, EDRF1, EEA1 (PMID 19150397)
- EED, EEIG2, EFHD2, EFL1, EFNA1, EGFR, EGLN1, EHBP1, EHD1, EHMT1, EIF3A, EIF5B, ELF4, ELL2, ELMO2, ELOVL5, ELOVL6, EMG1, EML4, EMP2, EMSY, ENAH, ENOX1, EPAS1, EPHA2, EPPK1, EPRS1, EPS8, ERBIN, ERGIC2, ERLEC1, ESCO1, ESPL1, ESRP2, EVA1C, EXOC5, EXOC6, EXOSC2, EXOSC3, EXT1, EYA4, EZR, FAHD1, FAM107B, FAM13B, FAM193A, FAM20C, MIMS1, SACK1D, TSLIG3A, FAR1, FAS, FASTKD1, FBXL5, FBXO11, FBXO21, FBXO30, FBXW11, FBXW7, FCHO2, FERMT2, FGD4, FIP1L1, FLVCR1, FMNL2, FNBP1L, FNBP4, FNDC3A, FNDC3B, FNIP1, FOXE1, FOXJ3, FOXK2, FOXN3, FRMD6, FRY, FRYL, FXR1, FYN, FZD6, G3BP1, GABPB2, GAK, GALNT1, GALNT2, GALNT7, GAPVD1, GAS1, GAS2L3, GATAD2A, GCC2, GCLC, GCLM, GDA, GEMIN6, GFPT1, GIGYF2, GINS1, GIT2, GLCCI1, GLI2, GLI3, GLIS2, GNA11, GNA12, GNA13, GNAI1, GNAQ, GNL3, GNPTAB, GOLGA4, GOLIM4, GOLPH3, GOSR1, GPAT3, GPBP1, GPBP1L1, GPHN, GPR37, GPR39, GPRC5A, GPSM2, GRAMD2B, GRK5, GRSF1, GSK3B, GSPT1, GTF2E1, GTF2H1, GTF2H2, GTF2H4, GTF2IRD1, GTF3C1, GTF3C2, GTPBP4, GUSBP1, H1-0, HAUS6, HEATR1, HEATR5A, HEATR5B, HECTD1, HERC4, HINT3, HIPK2, HIRA, HIVEP1, HK2, HMGCR, HMGCS1 (PMID 19150397)
- HMOX1, HNRNPA0, HNRNPDL, HNRNPH3, HNRNPU, HOXA11, HOXA3, HPCAL1, HS6ST2, ICAM1, ID3, IFNGR1, IFRD1, IGF1R, IGF2BP2, IGF2BP3, IKBIP, IL15, INF2, ING3, INO80C, INPP5A, INTS2, INTS6, INTS9, IPO7, IRAK2, IREB2, IRF2, IRF2BP2, ITCH, ITGA6, ITGB5, ITGB8, ITPR1, ITSN1, IVNS1ABP, IWS1, JADE1, JADE2, JAG2, JKAMP, JMJD1C, JMJD6, JPH2, KANK1, KAT6A, KATNBL1, KCTD10, KCTD20, KCTD5, KDM3B, KDM5A, KDM5B, KDM6A, KEAP1, KIF11, KIF14, KIF15, KIF18A, KIF21A, KIF23, KIF2A, KIF2C, KIFC1, KIFC3, KIN, KIRREL1, KITLG, KLC1, KLF13, KLF5, KLHDC2, KLHL12, KLHL2, KLHL21, KLHL29, KMT2C, KMT2D, KMT2E, KNL1, KNSTRN, KPNA1, KPNA3, KPNA6, KPNB1, KRABD4, KRAS, KRIT1, KRT80, LARP4, LARP4B, LARS2, LATS2, LBR, LCLAT1, LDLR, LDLRAD3, LEO1, LGR4, LIFR, LIMCH1, LINC00473, LMNB1, LMO7, LNPEP, LONP2, LPCAT1, LPGAT1, LRFN4, LRP6, LRP8, LRRC1, LRRC8D, LRRFIP1, LSM14A, LTBP1, LTN1, LUC7L2, LYN, MACF1, MAD1L1, MALAT1, MALT1, MAML2, MAMLD1, MAN1A2, MAN2A1, MAP2K3, MAP2K4, MAP3K1, MAP3K5, MAP4K3, MAP4K4, MAPK6, MAPKAPK5, MARCHF6, MARCHF7, MARCHF8, MARCKS, MARK3, MAT2A, MAX, MB21D2, MBNL1, MBNL2, MBP, MBTPS1, MCAT, MCM3AP (PMID 19150397)
- MCM9, MCMBP, MDN1, MED13, MED13L, MED14, MED17, MED22, MED27, MED6, MEF2A, MEGF9, MEIS1, MEIS2, MELK, MET, METTL21A, MFHAS1, MFN1, MFSD12, MGA, MGLL, MICAL2, MID1, MINPP1, MIS18BP1, MITF, MLLT10, MLLT3, MLX, MND1, MNT, MOB1B, MOB3B, MOB4, MPHOSPH8, MPP7, MPRIP, MREG, MRPL16, MRPL34, MRPS31, MRTFB, MSL2, MTCL2, MTDH, MTF2, MTFR2, MTHFD1L, MTMR12, MTMR3, MTMR6, MTPAP, MTUS1, MTX2, MYC, MYCBP2, MYH9, MYO10, MYOF, N4BP1, N4BP2L2, NAA15, NAA16, NAA25, NAMPT, NAP1L4, NASP, NAT10, NAV2, NBPF11, NCAPH, NCEH1, NCK1, NCOA1, NCOA5, NCOA6, NCOR1, NDC1, NDE1, NDRG1, NEAT1, NECAP2, NECTIN3, NEDD4L, NEIL3, NEK6, NEK7, NEMF, NETO2, NF1, NFIB, NFIC, NFKBIA, NFX1, NFYC, NHSL1, NIF3L1, NIN, NIPBL, NOC3L, NOL11, NOL9, NOTCH2NLA, NPAS2, NPC1, NPEPPS, NPR3, NR2C1, NR2C2, NR2F1, NR2F6, NR3C1, NRF1, NRG1, NRP1, NSD2, NSMCE4A, NSUN2, NTN4, NUAK1, NUDCD1, NUFIP2, NUP153, NUP210, NUP214, NUP35, NUP37, NUP62, NUP85, NUP98, OGA, OGDH, OGT, ORC5, OSBP2, OSBPL10, OSBPL3, OSBPL8, OSMR, OTUD4, OTUD6B, OXSR1, P3H2, PACSIN2, PAFAH1B1, PAGR1, PAIP1, PAK2, PALLD (PMID 19150397)
- PALS1, PALS2, PAN3, PANK2, PANX1, PAPPA, PAQR5, PARG, PAWR, PBX1, PCDH7, PCGF1, PCGF5, PDCD10, PDE3A, PDE4D, PDE8A, PDE8B, PDGFC, PDLIM5, PDPK1, PDS5A, PDS5B, PDXK, PDZD2, PEX14, PFKFB3, PGBD3, PHACTR2, PHC3, PHF14, PHF20, PHF3, PHLDB2, PHTF2, PICALM, PIEZO1, PIK3C2A, PIK3C2B, PIK3CB, PIKFYVE, PIP4K2A, PITPNB, PKN2, PKP4, PLCB4, PLCL2, PLEC, PLEKHA2, PLEKHA5, PLK1, PLLP, PLPP3, PLXNA2, PMEPA1, PMM2, PNISR, PNN, PNPT1, POLR1B, POLR1D, POLR3B, POLR3E, POP1, PPARG, PPFIA1, PPHLN1, PPID, PPM1B, PPP1R12A, PPP2R2B, PPP2R2D, PPP2R5C, PPP2R5E, PPP3CA, PPP4R1, PPP4R2, PPP4R3A, PPP6C, PPP6R3, PPTC7, PPWD1, PRDM15, PREP, PRKAA1, PRKACB, PRKAG2, PRKCA, PRKD3, PROSER1, PROSER2, PRR15, PRRC1, PRRC2C, PRUNE1, PSEN1, PSMD11, PSMD5, PSMG2, PSRC1, PTBP1, PTBP3, PTCD3, PTCH1, PTEN, PTK2, PTP4A1, PTPN1, PTPN11, PTPN12, PTPRJ, PTPRK, PUDP, PUM1, PUM2, PUS7, PVR, QRICH1, QSER1, RAB10, RAB14, RAB18, RAB20, RAB28, RAB2A, RAB35, RAB3GAP2, RAB40C, RAB8B, RABGAP1, RAD17, RAD18, RAD23B, RAD50, RAD51C, RAF1, RAI1, RALA, RALGAPA1, RALGPS2, RANBP2, RANGAP1, RAP1GAP2, RAPGEF2, RAPGEF6, RAPH1, RASA1, RASA3, RASAL2, RASEF (PMID 19150397)
- RASSF5, RASSF8, MAK16, RBM14, RBM23, RBM25, RBM26, RBM39, RBM6, RBM7, RBMS1, RBMS3, RBMX, RBPJ, RCAN1, RCOR1, RDH13, RDH14, REEP1, REEP3, RELL1, REV3L, RFC1, RFC3, RFX7, RHPN2, RICTOR, RIF1, RIMKLB, RIN2, RIOK1, RNF111, RNF115, RNF13, RNF138, RNF145, RNF182, RNF220, RNF38, RNF4, RNGTT, ROBO1, ROCK1, ROCK2, ROR1, RPF2, RPL10, RPS6KC1, RRAS2, RREB1, RRP15, RRP1B, RSBN1L, RSF1, RTCA, RTF1, RTL6, RTN4IP1, RUNDC3B, RUNX2, RXRA, RYK, UBA2, SAFB, SAMD4A, SART3, SASH1, SASS6, SBF2, SCAF11, SCAF8, SCARA3, SCHIP1, SEC16A, SEC23IP, SEC24A, SEC24B, SEMA3C, SENP2, SEPHS1, SEPTIN9, SERPINB5, SETBP1, SETD1B, SETD2, SETD5, SETDB1, SETX, SFMBT2, SFXN1, SGMS1, SGMS2, SGO2, SGTB, SH2D4A, SH3D19, SH3RF1, SHB, SHLD2, SHOC2, SHPRH, SHROOM3, SIK1, SIN3A, SINHCAF, SIPA1L2, SKI, SLC16A14, SLC16A6, SLC1A1, SLC1A4, SLC20A1, SLC25A12, SLC25A13, SLC25A24, SLC25A32, SLC25A37, SLC27A2, SLC2A13, SLC30A5, SLC30A6, SLC30A7, SLC35A3, SLC35B3, SLC35F5, SLC35G2, SLC38A1, SLC6A6, SLC7A1, SLC7A11, SLC7A5, SLC7A6, SLCO3A1, SLCO4A1, SLF1, SLIT2, SLK, SLMAP, SLTM, SMAD1, SMAD2, SMAD3, SMARCAD1, SMC4, SMCHD1, SMCO4, SMG1, SMURF1, SMURF2, SNAPC1 (PMID 19150397)
- SNX13, SNX24, SNX25, SNX9, SOCS5, SON, SP3, SPATA13, SPEN, SPIN1, SPIRE1, SPPL3, SPRED1, SPRED2, SPTLC2, SRBD1, SRGAP2C, SRP19, SRPK1, SRPK2, SRRM2, SRSF3, SRSF7, SSBP2, SSH1, STAG1, STAG2, STAM, STAMBPL1, STARD3NL, STAU1, STEAP4, STK10, STK24, STK3, STK4, STRN3, STX18, STXBP6, SUPT20H, SUZ12, SVIL, SWAP70, SYNCRIP, SYNE2, SYNJ2, TAB2, TACC2, TACC3, TADA1, TAF1, TAF4, TANC1, TANC2, TAOK1, TAP1, TASOR, TASOR2, TBC1D14, TBC1D2, TBC1D4, TBC1D8, TBC1D9, TBK1, TBL1X, TBL1XR1, TCF7L2, TDG, TEAD1, TEAD4, TEFM, TENT2, TENT4A, TENT4B, TEX2, TFAP2A, TFDP1, TGFBR2, TGFBR3, THBS1, TIAL1, TIMM9, TIPARP, TJP1, TJP2, TLE4, TLK1, TMEM117, TMEM131, TMEM138, TMEM139, TMEM161B, TMEM165, TMEM245, TMEM248, TMEM41B, TMEM65, TMEM68, TMEM87A, TMF1, TMPO, TNFAIP2, TNFAIP8, TNFRSF10A, TNFRSF10B, TNFRSF1A, TNFRSF21, TNIP1, TNKS2, TNPO1, TNRC6A, TNS3, TOMM70, TOP1, TOPBP1, TOX2, TP53BP2, TPM1, TPM4, TPX2, TRAF3, IFT54, TRAF5, TRAM2, TRIM24, TRIM27, TRIM37, TRIM44, TRIM47, TRIO, TRIP12, TRMT13, TRMT1L, TRRAP, TRUB1, TSEN2, TTC4, TTLL11, TUBGCP3, TUT4, TXLNG, TXNRD1, TYW1, U2SURP, UBAC2, UBAP2, UBE2B, UBE2D2, UBE2G1, UBE2H (PMID 19150397)
- UBE2K, UBE2Q2, UBE2R2, UBE2W, UBE3A, UBE3C, UBLCP1, UBP1, UBR1, UBR2, UBR3, UBTD2, UCK2, UGCG, UHRF1, UIMC1, UNKL, UPF2, URI1, USP10, USP24, USP3, USP32, USP33, USP34, USP47, USP7, USP9X, UTP18, UTRN, UVRAG, VANGL1, VAPB, VAV2, VCL, VEGFC, VEZF1, VEZT, VKORC1L1, VPS13A, VPS37A, VPS4B, VPS50, VPS54, WAC, WAPL, WARS2, WBP1L, WDR1, WDR20, WDR36, WDR37, WDR4, WDR7, WDR70, WNK1, WNT10B, WRAP73, WRN, WWC1, WWP1, XIAP, XPO1, XPO6, XRCC4, YAP1, YLPM1, YTHDF2, YTHDF3, ZBED5, ZBTB1, ZBTB11, ZBTB2, ZBTB38, ZBTB4, ZBTB44, ZC3H4, ZC3HAV1L, ZCCHC14, ZCCHC2, ZDHHC7, ZEB1, ZFAND5, ZFHX3, ZFR, ZFX, ZFYVE16, ZHX2, ZMIZ1, ZMYM1, ZMYM2, ZMYM4, ZMYND11, ZMYND19, ZMYND8, ZBTB35, ZNF148, ZNF326, ZNF395, ZNF407, ZNF410, ZNF586, ZNF638, ZNF641, ZNF644, ZNF655, ZNRF3, ZSWIM6, ZWILCH, ZYG11B, ZZZ3 (PMID 19150397)
- AADAT, ABCF2, ABHD5, ABI2, ABL2, ADAM17, ADAMTS1, ADAT1, ADD3, AFG2A, AGO3, AGPAT3, AKAP1, AKAP8L, AKIRIN1, ALPG, ALPP, ANKRD10, AP2A1, AP5M1, APLP2, ARL1, ARL6IP1, ARPP19, ATF6, ATF7IP, ATG12, ATM, ATP1B1, ATP6V1A, ATP8B1, ATPSCKMT, ATRX, ATXN7, AURKB, BAG5, BBIP1, BBX, BCL3, BCLAF1, BKGD, BLOC1S6, BORA, BRD3OS, BTG1, HDIP1, C5orf24, CALD1, CALU, CASP6, CAVIN1, CBL, CBX3, CBX4, CBX5, CCDC82, CCN2, CCNG2, CCNI, CCT2, CD46, CDC25C, CDC27, CDC42, CDCA2, CDKN1C, CELF2, CENPE, CENPI, CEP164, CEP70, CFL1, CHEK1, CITED2, CLCC1, CLNS1A, CMTM4, CNNM2, CNNM3, CNOT3, COCH, COL4A3, MT-CO1, COX15, COX5B, CPNE3, CRBN, CREB3L2, CTH, CTNNA1, CUL4B, CXCL2, CYB5R3, CYP1B1, CYP3A5, DBT, DCAF15, DCAF5, DCAF7, DDAH1, DDX24, DENND1B, DEPDC1, DESI2, DHFR, DHX36, DHX40, DHX9, DIO2, DLGAP5, DLX4, DNAJB14, DNAJB9, DNAJC10, DNAJC12, DND1, DOCK11, DUSP1, DUSP6, DUT, DYNC1H1, EEF1A2, EFHC1, EFNA5, EFNB2, EGR1, EHBP1L1, EIF3B, EIF4A1, EIF5A, ENC1, ERC1, ESYT2, ETNK1, ETV5, EXOC8, EXPH5, EXTL2, FADS1, FAM111B, FAM20B, FAM24B, FBXL3, FBXO45, FGFR1OP2, FKBP14, FNBP1, FOSL2, FRMD3, FUBP1 (PMID 20018196)
- FYTTD1, FZD5, G2E3, GARS1, GDAP2, GDE1, GIGYF1, GINM1, GINS4, GLS, GNB1, GNL3L, GOLGA2, GPATCH2L, GTF2H3, GTSE1, GULP1, H1-10, H19, HACD2, HACD3, HAUS2, HBP1, HELLS, HERPUD2, HIPK1, HLA-B, HMMR, HNRNPA3, HOMER1, HOXC10, HPGD, HPS3, HPS5, HSP90AB1, HSPA4, HYLS1, IAH1, IER3IP1, IFIT3, IL11, IL1A, INIP, INO80D, IQGAP1, IRAK1, ITPRIPL2, JAK1, JMY, JRK, JUN, JUND, KDM3A, KDM4B, KIAA0232, KIDINS220, KIF1B, KIF20A, KLF6, KLHDC3, KLHL23, KLHL24, KLHL8, KMT5B, KPNA4, KRR1, L1CAM, L2HGDH, LAMP2, LARS1, LCOR, LITAF, LLPH, LRATD2, LRPPRC, LYPLA1, LYRM2, LYRM7, LZTFL1, MAFB, MAGOH, MAP3K20, MAP4K5, MATR3, MBD4, MCL1, MCM8, MDM4, ME2, MED1, MEIS3P1, METTL14, MEX3C, MIB1, MID1IP1, MINK1, MIS18A, MORC2-AS1, MOSPD1, MRPL30, MRPS10, MRTO4, MSI2, MTFR1, MXI1, MYLIP, NAB1, NADK2, NCAPD2, NDC80, NECTIN2, NEK2, NFKBIZ, NFS1, NIBAN1, NKTR, NOM1, NR4A2, NT5DC1, NUBPL, NUDCD2, NUF2, NUMBL, NUP58, NUSAP1, OBSL1, ODR4, ORC2, OSBPL11, OSBPL1A, OXR1, PALM2AKAP2, PAPOLA, PAPSS2, PARVB, PCBP2, PCMTD1, PCYOX1, PDCD6, PDK4, PDP1, PECR, PGGT1B, PGM2L1, PIGA, PIK3C3, PIK3CA, PJA2, PKM, PLAGL1 (PMID 20018196)
- PLEKHB2, PLPBP, PLPP1, PMAIP1, PMS2P5, PNPLA8, POGK, POLQ, POLR2J2, PPIL4, PPP1R11, PPP1R9A, PPP2R2A, PRKAA2, PRKCI, PRP4K, PRPF38B, PRPF4, PRPS2, PRRG4, PSAT1, PSIP1, PSMB4, PSMC2, PSMD10, PSPC1, PSPH, PTER, PTGR1, PTP4A2, RAB11FIP1, RAB1A, RAB29, RAB31, RAP2A, RARS2, RB1CC1, RBBP6, RBFOX2, RBM15, RBM42, RCC1L, RDX, RECQL, RHOB, RHOBTB3, RHOQ, RIDA, RIOK3, RIT1, RLIM, RNPC3, RPAP3, RPL27A, RPL37A, RPL38, RPLP2, RPS11, RRN3P2, RRP12, RSBN1, RSL24D1, RSPH10B2, RXYLT1, S100A10, S100A13, SAMD12, SAV1, SCAMP1, SEC14L1, SEC31A, SEPTIN2, SERINC1, SERINC3, SF3B1, SGK1, SH3BP5, SH3KBP1, SHCBP1, SKAP2, SLC16A7, SLC25A36, SLC26A2, SLC35B4, SLC35E1, SLC52A2, SLC5A3, SLU7, SMAD4, SMAD5, SMC3, SMC5, SMIM14, SMOC1, SNAI2, SNRNP48, SNRPA1, SNX2, SOCS6, SPTBN1, SPTLC1, SPTY2D1, SRGAP1, SRRT, SS18, SSR3, STIP1, STK26, SYNJ2BP, TACC1, TACSTD2, TAF15, TAF1A, TAF9B, TERF1, TES, TFG, TFPI, TFRC, TGDS, TGFBRAP1, TGOLN2, TGS1, THEM4, THUMPD3, TIA1, TLE3, TMBIM4, TMC5, TMCO6, TMED4, TMED8, TMEFF2, TMEM106B, TMEM260, TMEM267, CDC50A, TMEM47, TMEM87B, TMEM97, TMOD3, TMTC1, TNRC18, TOB1, TOB2, TOP2A, TPR, TRAK2, TRAM1, TRAPPC1 (PMID 20018196)
- TRIOBP, TRIQK, TRMT2B, TTC14, TTC3, TTC33, TTK, TULP4, TVP23B, TWF1, UBALD2, UBE2Z, UBFD1, UEVLD, UFM1, UHMK1, USP31, USP38, UTP23, UTP3, VAMP3, VMP1, VPS13B, VPS35, WEE1, WSB1, WTAP, WWC2, YIPF5, YPEL5, YWHAE, ZBTB20, ZBTB21, ZBTB43, ZC3H11A, ZC3H7A, ZFP91, ZKSCAN1, ZKSCAN5, ZMAT3, ZNF12, ZNF124, ZNF140, ZNF160, ZNF207, ZNF24, ZNF292, ZNF302, ZNF426, ZNF430, ZNF451, ZNF559, ZNF587, ZNF618, ZNF652, ZNF791, ZNF804A, ZNF83, ZSCAN29 (PMID 20018196)
- ABTB3, ADORA2B, AFDN, AGPAT4, ANP32A, APOBEC3B, ARHGAP11A, ARL4A, ASF1B, BCL7A, BIN3, BIRC5, BLMH, BNC2, BNIP3, BRCA2, BRIP1, BUB3, BUD13, C19orf48P, C1orf174, C1orf21, C8orf58, C9orf40, CAPN15, CBR3, CCNB2, CCNE2, CDC25A, CDC25B, CDC6, CDC7, CDCA4, CDCA5, CDCA7, CDCP1, CDH4, CDK1, CDKAL1, CDKN2C, CDKN3, CDT1, CEBPG, CENPL, CENPN, CENPU, CENPW, CEP55, CHAC1, CIP2A, CIT, CKAP2, CKS1B, CKS2, CMSS1, COL1A1, COL3A1, CORO2B, CPAP, CREB5, CUTC, CYREN, DBF4, DCLRE1B, DDB1, DDIAS, DDIT3, DDX39A, DDX6, DKC1, DNAJC9, DOCK10, DONSON, DOP1B, DPF3, DTD1, DTL, DUSP5, DYRK2, E2F8, EFNA4, EIF3E, EIF4E, ENPP1, ERCC2, ERCC6L, ERRFI1, ESM1, EVA1A, EXO1, EXOSC8, EXOSC9, EZH2, FADD, FAF1, FAM162B, RUMY2, FAM86C1P, FANCD2, FANCG, FARS2, FASTKD2, FBL, FBXL7, FBXO34, FBXO5, FEN1, FGF5, FIGNL1, FIRRM, FJX1, FKBP5, FMN1, FOSL1, FOXC2, FOXD1, FOXM1, FOXP1, FRMD5, FUT8, G0S2, GABRB1, GALNT6, GEMIN2, GEMIN5, GINS2, GINS3, GJC1, GMNN, GNE, GPAM, GRB10, GTPBP2, GUCY1B1, H2AX, H4C3, HAS2, HAUS8, HEATR6, HERPUD1, HIC1, HILPDA, HJURP, HMGA2, HMGB3, HMGXB4, HOXB6, HPF1, HRH1, HS3ST3A1 (PMID 20382639)
- HS3ST3B1, HSPA12A, HSPE1, INCENP, INPP4B, INSR, INSYN2B, IQGAP3, ITGB3BP, JARID2, KCNG1, KCNQ5, KDM2B, KIAA1549L, KIF20B, KIF22, KLF2, KLHL13, KNOP1, KNTC1, KPNA2, LDB2, LDHA, LMO4, LRCH1, LRIG1, LRR1, LSM11, LSM2, LSM6, LURAP1L, MACIR, MAD2L1, MAGI2, MAP7D1, MARCHF3, MASTL, MBD2, MC1R, MCM10, MCM2, MCM3, MCM4, MCM6, MCM7, MED8, MIDEAS, MIPEP, MIR155, MKI67, MNAT1, MNS1, MOB3A, MOGS, MRGBP, MRPL1, MRPL15, MRPL17, MRPL3, MRPL39, MSH6, MTERF3, MTFP1, NAA38, NANP, NAV3, NCAPG, NCAPG2, NECAB1, NET1, NEURL1B, NGF, NHEJ1, NMI, NNMT, NPM3, NUP155, NUP88, NUP93, NXT1, OBI1, OIP5, ORC1, ORC6, OSBPL6, PARP2, PARPBP, PAXIP1, PBDC1, PBK, PCLAF, PDE10A, PDE7A, PDE7B, PDK1, PDSS1, PGAM5, PGBD1, PHETA2, PHF12, PHLPP1, PIMREG, PLCB1, PLK4, POC1A, POLA1, POLE2, POLR1H, POP7, PPIG, PPP1R15B, PPP1R9B, PPRC1, PRC1, PRIM1, PRIM2, PRKG1, PRKG2, PRMT6, PRR11, PRR12, PRRX1, PSMG3, PTGER2, PTGES3, PTTG1, RACGAP1, RAD21, RAD51, RAD51AP1, RAD54B, RBL1, RBM12, RFC4, RFC5, RFWD3, RGMB, RHNO1, RMI1, RNASEH2A, RNF26, ROBO2, RPGRIP1L, RPL39L, RRM1, RRM2, RRS1, SACS, SAP30, SCAI (PMID 20382639)
- SEMA7A, SFR1, SH2B3, SH3RF3, SHROOM2, SIAH2, SIMC1, SKA1, SKA3, SKP2, SLBP, SLC4A5, SLC8A1, SLFN11, SMC2, SNCAIP, SNRNP40, SNRPD1, SOCS1, SOX11, SPAG5, SPC24, SPC25, SPIN4, SPRY4, SPSB1, SS18L2, ST3GAL1, STEAP1, STIL, STK17B, SUPT3H, SUV39H1, SUV39H2, TAF5, TCF19, TCF7L1, TDP1, TDRD3, TENM3, TET3, TEX30, THADA, THG1L, TICAM2, TIFA, TIMM8A, TIPIN, TMEM126A, TMEM131L, TMEM177, TMEM223, TMEM51, TNC, TIPE1, TNFRSF1B, TNIK, TRIB3, TRIM16L, TRIM59, TRIP13, TROAP, TSHZ1, TSHZ3, TSPAN5, TTC27, TTC28, TTI2, TUBA1C, TUBB, TUBB3, TUBB4B, TUBB6, UAP1, UBE2C, UBE2S, UBE2T, UHRF2, UMPS, URB2, USP1, VLDLR, VRK1, WDHD1, WDR76, WNT5B, YEATS4, ZBED4, ZFHX4, ZNF107, ZNF138, ZNF184, ZNF367, ZNF443, ZNF469, ZNF649, ZNF680, ZNF788P, ZUP1, ZWINT (PMID 20382639)
- ABR, ACOT11, ACYP2, ADAP2, AKAP9, ALMS1, ANKRD36, ANKRD36B, ANKRD36C, APOB, APOC3, APPBP2, ARB2A, ARHGAP26, ARHGAP39, ARHGAP44, ARHGEF39, ARL5B, ARMC9, ASAH2B, ASNSD1, ATP8B3, ATP9B, AVEN, BABAM2, BBS9, BCAS3, BCAT1, BCR, BMS1P2, BTBD9, DEMA1, CADPS2, CAST, CCDC91, CDADC1, CEMIP, CENPP, CEP63, CFL2, CLEC16A, CLYBL, COG6, COMMD1, COMMD10, COX20, CPS1, CRADD, CREB1, CSTPP1, CTIF, CWC27, MT-CYB, DCUN1D4, DDX21, DENND1A, DHRS7B, DHRSX, DHX29, DIS3L2, DISC1, DNAAF5, DOCK1, DOK6, DTNB, ECHDC1, EDA, EFR3B, EIF1AX, EIF5, EIPR1, ELK4, ENOX2, EXOC4, EXOC6B, FAAH2, FANCC, FGA, FGG, FGGY, FHIT, FTO, GAB2, GNAZ, GNB1L, GNG7, GNL2, GOPC, GPC6, GRAMD4, HAMP, HDAC4, HHAT, HLCS, HNRNPH2, HS2ST1, HSP90AA1, HSP90B1, HTT, IBTK, IMMP2L, IPO5, IQCK, IQGAP2, ITPK1, KDM4C, KIAA1671, KLB, LARGE1, LARP1B, LHPP, LRBA, LRMDA, MAL2, MAP4, MAPT, MCF2L, MED18, METTL9, MIR17HG, MRPL50, MSRA, MTR, MYO1D, MYO5B, NFIA, NGEF, NICN1, NKD1, NME7, NMNAT3, NUDT21, NUP107, OPA1, PAH, PARD3, PAXBP1, PBX2, PDGFRL, PDZK1, PEG3, PIF1, PIGK, PITPNC1, PITPNM2, PPAT, PPIP5K2, PPP1CB, PRINS, PTPRN2 (PMID 26238291)
- QTGAL, QTMAN, RAB11FIP4, RABGAP1L, RBM17, RELN, REST, RHOBTB1, RNFT2, RPH3AL, RPL22L1, RPTOR, RSRC1, SAPCD1, SAPCD2, SBNO1, SCFD1, SCFD2, SERBP1, SFXN2, SHANK2, SIL1, SIPA1L1, SIPA1L3, SLC22A23, SLC38A12, SLC39A11, SLCO4C1, SMYD3, SNX29, SNX29P1, SPIDR, SPOPL, SPTLC3, SRSF10, STAG3L1, STAU2, STX8, SUB1, SUCLA2, SUGCT, SYNE3, TANGO6, TARDBP, TBC1D1, TBC1D16, TBC1D22A, TBC1D24, TBC1D5, TECPR2, TF, TLN2, TM9SF3, TMCO4, TMEM64, TOP2B, TRAPPC9, TRMT10A, TSNARE1, TTC7B, VAC14, VTI1A, WDR26, WDR3, WWOX, YY1, ZBTB33, TSLIG1, ZCWPW1, ZDHHC14, ZFAT, ZFP64, ZRANB3, ZSCAN5A (PMID 26238291)
- ACKR3, CTCF, GATA3, H1-2, H2AC6, H2BC11, H2BC15, H3C4, H3C6, H4C2, NCOA3, NR2F2, NRIP1, SLC38A2, TLK2, TRIM33 (PMID 17944540)
- ACLY, EME1, LIG3, RECQL5, RPL27, TP53 (PMID 34454013)
- AKT1, MMP2, PIK3R1, SRC (PMID 28529061)
- CYP11A1, HSD17B12, HSD3B1 (PMID 35940284)
- BRCA1 (PMID 11782367)
- CDK2 (PMID 35038060)
- MIR506 (PMID 21726609)
- PAK1 (PMID 30011042)
- RARB (PMID 20426865)
- SIRT1 (PMID 37436145)

7,8-Dihydro-7,8-dihydroxybenzo(a)pyrene 9,10-oxide results in increased expression of mRNA:
- AASS, ACBD5, ACTA2, ADAT2, AFP, AK4P3, ANGEL2, ANGPTL1, ANKHD1, ANKRD17, ANKRD20A12P, ANXA3, APOBEC3B, ARID5B, ARL8A, ARLN, ASB3, ASXL2, ATAD2, ATG2B, ATMIN, B3GALT6, BACE1, BACH1, BAZ1A, BBC3, BCAN, BKGD, BLOC1S2, BLOC1S5, BLOC1S6, BRCC3, BRMS1L, BTBD7, CACNA2D4, CCDC77, CCDC9B, CCL20, CCN1, CCNG2, CCNT1, CDC40, CDC6, CDC73, CEACAM1, CEMIP2, CEP76, CEP95, CHD2, CHD6, CHD7, CHEK1, CHST15, CLCC1, CMTM3, CNOT2, COG3, CSTF3, CYP24A1, DBNDD2, DDIAS, DDX5, DEPP1, DHX57, DHX9, DNAJA1, DRAM1, DSN1, DTL, DUSP6, DYNC1I2, DYNC1LI2, E2F8, EBLN3P, EIF2AK4, ERCC5, ESCO2, ETF1, EXO1, EXOC1, EXOSC9, F5, FAM111A, FAM117B, FAM133B, FAM161A, FAM199X, MIMS2, FAM217B, FANCI, FAXDC2, FBXO38, FBXW7, FILIP1L, FLVCR1, G3BP1, G3BP2, GGNBP2, GIGYF2, GLS, GMNN, GNL1, GOT1, GPATCH11, GXYLT1, HEATR1, HEATR5A, HMGXB4, HNRNPA1, HOXD1, HPS5, ICAM1, IDI1, IER3, IGFBP1, IK, IL11, INKA2, INSIG2, INTS7, ITCH, ITGA2, ITPRID2, JUN, KALRN, KAT6A, KATNAL1, KDM3A, KDM5A, KIAA0232, KIF1B, KLHL20, KLHL8, KMT2A, KRT23, KRTAP3-1, LCOR, LDAH, LIMD2, LONRF1, LOXL4, LRP10, LRRC37A2, LRRC37A4P, LTA4H, MAP2K4, MAP3K6, MAPK1IP1L, MBD4, MCM10 (PMID 26238291)
- MCM8, MED23, METRNL, METTL8, MGME1, MKLN1, MMD, MMS22L, MPZL1, MR1, MTDH, MTHFD2, MTNAP1, MYBL1, NAA16, NBR1, NCOA3, NCOA7, NCS1, NDRG4, NEK4, NEMP1, NETO2, NKIRAS1, NOL4L, NR0B2, NR3C1, NR4A1, NUDT4, NUP153, NUP160, NUP205, NUP54, OGT, ORC2, PARD6B, PARP14, PCNAP3, PGBD3, PGM2, PLD1, PLEKHA1, PLK2, PLK3, POGLUT1, POLI, PPARGC1A, PPP4R3A, PRKAB2, PRKCI, PRNP, PTBP3, PUM2, PUS10, RAB3GAP1, RAB3GAP2, RABGEF1, RALGAPB, RAP2B, RASD1, RAVER2, RBM41, RC3H1, RDH11, REEP2, RELB, RHBDF2, RIC1, RMND5A, RNF169, RNF19A, RP2, RPS6KB1, SAA4, SAMD4A, SAV1, SEC14L1, SENP5, SGK3, SIN3B, SKA1, SLC16A5, SLC2A1, SLC38A1, SLC39A6, SLC40A1, SLC51B, SLC6A14, SLC7A6, SLU7, SMAD5, SMN1, SNRNP48, SOWAHC, SPOCK2, SPON2, SPRY4, SRARP, SRP72, SRSF8, STAM2, STARD4, STK38L, STX6, SWAP70, SYTL1, TAB2, TAB3, TAF1, TBC1D20, TCIM, TCP11L1, TDG, TENT5A, TEP1, TGM2, THAP6, TIGAR, TIMM21, TJP1, TMEM181, TMX4, TNFRSF10B, TNFRSF14, TNRC6A, TNS4, TOR1AIP2, TPP2, TRIB1, TRIP12, TRMT6, TSN, TUBB6, TUBB8, UBD, UBE2H, UBXN2B, UGGT1, USB1, USP48, UTP20, UTP25, VAV3, VEZT, VIRMA, VPS35, VPS4B, WAC, WAPL, WDR36 (PMID 26238291)
- WDR48, WDR54, WDR75, WIPI1, YIPF5, YME1L1, ZBTB38, ZBTB43, ZC3H11A, ZC3H8, ZC3HAV1, ZYG11B (PMID 26238291)
- AAMDC, ADD3, AEN, AGBL5, AHCYL1, AKR1A1, AKR1C2, ALDOB, ALDOC, AMACR, ANKRD37, ANXA1, AP1S2, APEX2, APLP2, AREG, ARL2BP, ARL6IP4, ARPC4, ASL, ASNS, ASNSD1, ATF3, ATF4, AXL, B4GALT1, BBLN, BIRC5, BRD2, BTG1, BTG3, C11orf68, C12orf57, C6orf62, C8orf33, CALM1, CALM3, CALR, CCDC85B, CCN5, CCNE1, CCNE2, CD59, CDCA5, CDK16, CDK2, CDKN1C, CDKN2B, CEBPA, CEBPG, CFI, CHCHD7, CHP1, CIRBP, CLDND1, COL1A1, COLGALT1, COX19, COX5B, CPNE1, CRIPT, CSRNP1, CTTN, CUEDC2, CXCL8, CYP1A1, CYP2B6, CYP3A5, DALRD3, DCN, DGAT1, DHFR, DHRS3, DIO2, DNAH3, DYNLL1, E2F1, EDRF1, EGR1, EIF1, EIF2S1, EIF3F, EIF4B, EME1, ERCC1, ERN1, ERRFI1, ETFB, FAM43A, FAM53C, FGFR2, FKBP9, FOSB, FOXQ1, FST, FZD1, FZD7, GADD45B, GAL, GDF15, GINS3, GLUL, GPX4, GRHPR, GRPEL2, GSTM1, H19, H2AC25, H2AX, H2AZ1, H2BC21, H2BC8, H3-3B, H3C2, HAUS3, HBEGF, HCST, HEXIM1, HLA-C, HLA-E, HLA-G, ID2, IDH2, IFITM1, IP6K2, IRF7, JMJD8, JUNB, KCTD9, KHSRP, KLF4, KRCC1, KRT10, KRT7, KYAT3, LGALSL, LINC00467, LRATD2, LSM5, LY6K, MACROD1, MAFB, MAFF, MAP1LC3B, MARCKSL1, MEPCE, MIS12, MRPL13, MRPL44, MRPS15 (PMID 19150397)
- NAT1, NDUFA13, NDUFB5, NENF, NEU1, NFKBIZ, NKX3-1, NOP16, NOP56, NRARP, NTAN1, NUDT1, NUP58, NXF1, OPHN1, OR7E37P, OSER1, PAQR6, PEA15, PFKFB2, PGK1, PHLDA1, PHLDA2, PKMYT1, PLPBP, PLPP5, PNPLA2, POLR1C, POLR2I, POLR2K, POMZP3, PPDPF, PPIA, PPP1R15A, PPP1R3C, PRPS2, PSCA, PSG4, PSMB4, PSMC3IP, PTGS2, PTPMT1, RBBP6, RER1, RHBDD2, RHOF, RHOQ, RIT1, RPL13, RPL14, RPL15, RPL27A, RPL29, RPL35A, RPL37, RPL37A, RPL38, RPLP2, RPS11, RPS20, RPS27L, RSL1D1, RSRP1, RXYLT1, S100A13, SAP18, SAT1, SC5D, SCAND1, SCD5, SCML1, SDC4, SEC31A, SELENOP, SERPINB1, SERTAD1, SET, SF3B3, SFPQ, SH3BGRL, SIRT2, SLC25A24, SLC35F6, SLC5A5, SLC6A8, SLX1A, SMIM19, SNHG10, SNRNP25, SNX5, SPATA20, SRPRB, SRSF6, SRSF7, SUCLG2, SULT1A2, SUMF2, TAF7, TAX1BP3, TBC1D25, TENT5B, TEX30, TFAM, THAP10, TIMM10B, TM7SF2, TMC6, TMCO6, TMED4, TMEM222, TMEM47, TMT1A, TNFRSF10D, TNFSF9, TOB1, TP53, TP53INP2, TP53TG1, TPMT, TRA2A, TREX1, TRIM13, TTPAL, TUBB2A, TXN, UBXN6, UCP2, ULBP2, VAMP1, WDR45, XBP1, YOD1, YPEL5, ZFAND2A, ZFPL1, ZKSCAN1, ZNF24, ZNF580 (PMID 19150397)
